Automatic matches of the figure's words to Homo sapiens gene names (unchecked): SMAD2, SMAD3, SMAD4, SMAD7, TIMP3, COL2A1, SMAD5, SMAD1, RUNX2
Automatic matches of the figure's words to Mus musculus gene names (unchecked): Smad2, Smad3, Smad4, Smad7, Tim, Col2a1, Smad5, Smad1, Runx2

Caption: Transforming growth factor-beta2 (TGF-β2) regulates cartilage homeostasis and disease progression via its canonical Smad-dependent and noncanonical mitogen-activated protein kinases (MAPK) signalling pathways. During the initiation of the canonical Smad-dependent signalling pathway, active TGF-β2 is binded to its receptors, then activates downstream Smad-dependent signalling pathway to regulate homeostasis of chondrocytes. Moreover, TGF-β2 signals can also transmit to noncanonical TGF-β-activated kinase1 (TAK1)-mediated pathways. Additionally, TGF-β2 signals are involved in bone morphogenetic protein (BMP) signalling pathways. ALK1, activin receptor-like kinase; Col2a1, collagen, type II, alpha 1; COLX, collagen type x; MMP-13, matrix metalloproteinase-13; OA, osteoarthritis; TβR, transforming growth beta receptor; TIMP-3, tissue inhibitor of metalloproteinase 3.
Paper: The role of TGF-β2 in cartilage development and diseases. Mengmeng Duan, et al. Bone Joint Res. 2021 Aug;10(8):474-487. PMC8412840, F2
Pathway figure: TGFB2 in cartilage development and diseases
